Boehm2014 - isoform-specific dimerization of pSTAT5A and pSTAT5B (BioModels BIOMD0000000591)

Organism: Mus musculus
Publication: PMID 25333863
Annotated as: GO:0038162, GO:0042522

Boehm2014 - isoform-specific dimerization of pSTAT5A and pSTAT5B
To study STAT5 activation, the authors build a dynamic model of pSTAT5 isoform dimerization. Combinatorial binding of pSTAT5A and pSTAT5B is analysed using model hypotheses and concurrent experiments. Model parameters are derived from the experiments on Ba/F3 cells. Results show that pSTAT5 heterodimerization hypothesis for STAT5 activation favours experimental results.
This model is described in the article:
Identification of isoform-specific dynamics in phosphorylation-dependent STAT5 dimerization by quantitative mass spectrometry and mathematical modeling
Boehm ME, Adlung L, Schilling M, Roth S, Klingmüller U, Lehmann WD
J Proteome Res. 2014 Dec 5;13(12):5685-94
Abstract:
STAT5A and STAT5B are important transcription factors that dimerize and transduce activation signals of cytokine receptors directly to the nucleus. A typical cytokine that mediates STAT5 activation is erythropoietin (Epo). Differential functions of STAT5A and STAT5B have been reported. However, the extent to which phosphorylated STAT5A and STAT5B (pSTAT5A, pSTAT5B) form homo- or heterodimers is not understood, nor is how this might influence the signal transmission to the nucleus. To study this, we designed a concept to investigate the isoform-specific dimerization behavior of pSTAT5A and pSTAT5B that comprises isoform-specific immunoprecipitation (IP), measurement of the degree of phosphorylation, and isoform ratio determination between STAT5A and STAT5B. For the main analytical method, we employed quantitative label-free and -based mass spectrometry. For the cellular model system, we used Epo receptor (EpoR)-expressing BaF3 cells (BaF3-EpoR) stimulated with Epo. Three hypotheses of dimer formation between pSTAT5A and pSTAT5B were used to explain the analytical results by a static mathematical model: formation of (i) homodimers only, (ii) heterodimers only, and (iii) random formation of homo- and heterodimers. The best agreement between experimental data and model simulations was found for the last case. Dynamics of cytoplasmic STAT5 dimerization could be explained by distinct nuclear import rates and individual nuclear retention for homo- and heterodimers of phosphorylated STAT5.

Compartments: cyt (size 1.4) GO:0005737; nuc (size 0.45) GO:0005634

Species
- STAT5A [cyt]: initial 1; UniProt P42230 Stat5a
- STAT5B [cyt]: initial 1; UniProt P42232 Stat5b
- pApB [cyt]: initial 0; UniProt P42232 Stat5b; UniProt P42230 Stat5a
- pApA [cyt]: initial 0; UniProt P42230 Stat5a
- pBpB [cyt]: initial 0; UniProt P42232 Stat5b
- nucpApA [nuc]: initial 0; UniProt P42230 Stat5a
- nucpApB [nuc]: initial 0; UniProt P42230 Stat5a; UniProt P42232 Stat5b
- nucpBpB [nuc]: initial 0; UniProt P42232 Stat5b

Reactions
1. reaction1: 2 STAT5A [cyt] => pApA [cyt]
   modifier: STAT5A [cyt]
   rate = 1.25e-07 * STAT5A^2 * k_phos * exp((-Epo_degradation_BaF3) * time)
2. reaction2: STAT5A [cyt] + STAT5B [cyt] => pApB [cyt]
   modifiers: STAT5A [cyt], STAT5B [cyt]
   rate = 1.25e-07 * STAT5A * STAT5B * k_phos * exp((-Epo_degradation_BaF3) * time)
3. reaction3: 2 STAT5B [cyt] => pBpB [cyt]
   modifier: STAT5B [cyt]
   rate = 1.25e-07 * STAT5B^2 * k_phos * exp((-Epo_degradation_BaF3) * time)
4. reaction4: pApA [cyt] => nucpApA [nuc]
   modifier: pApA [cyt]
   rate = k_imp_homo * pApA
5. reaction5: pApB [cyt] => nucpApB [nuc]
   modifier: pApB [cyt]
   rate = k_imp_hetero * pApB
6. reaction6: pBpB [cyt] => nucpBpB [nuc]
   modifier: pBpB [cyt]
   rate = k_imp_homo * pBpB
7. reaction7: nucpApA [nuc] => 2 STAT5A [cyt]
   modifier: nucpApA [nuc]
   rate = k_exp_homo * nucpApA
8. reaction8: nucpApB [nuc] => STAT5A [cyt] + STAT5B [cyt]
   modifier: nucpApB [nuc]
   rate = k_exp_hetero * nucpApB
9. reaction9: nucpBpB [nuc] => 2 STAT5B [cyt]
   modifier: nucpBpB [nuc]
   rate = k_exp_homo * nucpBpB

Parameters
Epo_degradation_BaF3 = 0.0269765; k_exp_hetero = 1.00097e-05; k_exp_homo = 0.00617238; k_imp_hetero = 0.0163702; k_imp_homo = 96807.7; k_phos = 15767.6; ratio = 0.693

Initial assignments
- STAT5A = 207.6 * ratio
- STAT5B = 207.6 - 207.6 * ratio